The Nanostructured Graphene Oxide Membrane (GOM) Family (TC 1.D.277)
============================================================

Transporter Classification Database family. Class 1: Channels/Pores; subclass 1.D: Non-Ribosomally Synthesized Channels.

1.D.177. The Nanostructured Graphene Oxide Membrane (GOM) Family Du et al. 2021 observed an ion transport phenomenon in nanostructured graphene oxide membranes (GOM) under asymmetric illumination. They first build a light-induced carriers' diffusion model based on previous experimental results. This model can reveal the light-induced ion transport mechanism and predict the carriers' diffusion behavior under different operational situations and material characters. The voltage difference increases with the rise of illuminate asymmetry, photoresponsivity, recombination coefficient, and carriers' diffusion coefficient ratio. The ion transport behavior was discussed with different surface charge densities using MD simulation. Moderate surface charge decreases the ion transport with the same type of charge due to electrostatic repulsion; however, excess surface charge blocks both cation and anion because a thicker electrical double layer decreases effective channel height. Research provides referenced operational and material conditions to obtain a greater voltage difference between the membrane sides. Also, the mechanism of ion transport and ion sieving can guide one to modify membrane material according to different aims (Du et al. 2021).